Increased, Neuronal synaptic inhibition leads to Increased, Inhibitory postsynaptic potential
Key event relationship 1053, AOP-Wiki
Upstream event: Increased, Neuronal synaptic inhibition
Downstream event: Increased, Inhibitory postsynaptic potential

Part of:
- Ionotropic gamma-aminobutyric acid receptor activation mediated neurotransmission inhibition leading to mortality (AOP 160)
- Glutamate-gated chloride channel activation leading to neurotransmission inhibition associated mortality (AOP 161)